# Nodal
Organism: Mus musculus
Protein name: Nodal

Receptors in cell-cell communication lists:
- Acvr1b (Activin receptor type-1B): listed by Baccin 2020, Cain 2020, CellTalkDB, ConnectomeDB2025, NicheNet v1, OmniPath ligrecextra, Skelly 2018, Yuzwa 2016; stimulation; Cytokine; secreted ligand; curators' verdict: not expressed; PMID 26484579, 11485994, 11952836, 19874624
- Acvr2b (Activin receptor type-2B): listed by Baccin 2020, Cain 2020, CellTalkDB, ConnectomeDB2025, NicheNet v1, OmniPath ligrecextra, Skelly 2018, Yuzwa 2016; stimulation; Cytokine; secreted ligand; curators' verdict: not expressed; PMID 17616715, 11485994, 11952836, 16446785, 23331499
- Acvr1c (Activin receptor type-1C): listed by Baccin 2020, Cain 2020, CellTalkDB, ConnectomeDB2025, NicheNet v1, OmniPath ligrecextra, Skelly 2018; stimulation; Cytokine; secreted ligand; curators' verdict: not expressed; PMID 15485907, 11485994, 12606401, 15531507
- Acvr2a (Activin receptor type-2A): listed by Baccin 2020, Cain 2020, CellTalkDB, ConnectomeDB2025, NicheNet v1, OmniPath ligrecextra, Skelly 2018; inferred from the human pair; stimulation; Cytokine; secreted ligand; curators' verdict: not expressed; PMID 17616715, 11952836
- Acvr1b+Acvr2a+Cfc1: listed by CellChatDB v2, LIANA mouse consensus; NODAL signalling; secreted signaling; KEGG: mmu04350; PMID 17287255
- Acvr1b+Acvr2b+Cfc1: listed by CellChatDB v2, LIANA mouse consensus; NODAL signalling; secreted signaling; KEGG: mmu04350; PMID 17287255
- Acvr1c+Acvr2a+Cfc1: listed by CellChatDB v2, LIANA mouse consensus; NODAL signalling; secreted signaling; KEGG: mmu04350; PMID 17287255
- Smad3 (SMAD family member 3): listed by LIANA mouse consensus, OmniPath ligrecextra; PMID 32196115, 19688838, 21557273
- Acvr1b+Acvr2a: listed by LIANA mouse consensus
- Acvr1b+Acvr2b: listed by LIANA mouse consensus
- Acvr1b+Acvr2b+Tdgf1: listed by LIANA mouse consensus
- Acvr1c+Acvr2a: listed by LIANA mouse consensus
- Acvr1c+Acvr2b: listed by LIANA mouse consensus
- Acvr1c+Acvr2b+Cfc1: listed by CellChatDB v2; NODAL signalling; secreted signaling; KEGG: mmu04350; PMID 17287255
- Bmpr2 (Bone morphogenetic protein receptor type-2): listed by ConnectomeDB2025; inferred from the human pair; PMID 35643319